Data on one enzyme class from the literature (BRENDA) (part 2 of 2)
Reaction: ATP + [protein]-N6-D-fructosyl-L-lysine = ADP + [protein]-N6-(3-O-phospho-D-fructosyl)-L-lysine

Cikomola, J.C.; Kishabongo, A.S.; Vandepoele, K.; Mulder, M.; Katchunga, P.B.; Laukens, B.; Schie, L.V.; Grootaert, H.; Callewaert, N.; Speeckaert, M.M.; Delanghe, J.R. A simple colorimetric assay for measuring fructosamine 3 kinase activity (2017), Clin. Chem. Lab. Med., 55, 154-159.
Organisms: Homo sapiens
Substrates and products: glycated bovine serum albumin + ATP -> ? (derived from dialyzed glycated bovine serum albumin); development of a simple colorimetric method for assaying FN3K activity in human body fluids
Cofactors: ATP
Metals and ions: Mg2+ (required)
Activators (+): FN3K activity is significantly correlated with HbA1c values, although the correlation between FN3K and HbA1c is weak
Inhibitors (-): neither transferrin saturation nor ferritin are confounders for the FN3K activity
Function: physiological function (fructosamine 3 kinase is a deglycating enzyme, which may play a key role in reducing diabetes-induced organ damage by removing bound glucose from glycated proteins)
Source tissue: blood serum; erythrocyte; enzyme FN3K activity is neither age- nor sex-dependent. The various FN3K SNP rs1056534 genotypes show no significant differences in serum FN3K activity. In diabetics, enzyme activity values are comparable to those of the controls. FN3K activity in erythrocytes is significantly higher
pH optimum: 7.4 (assay at)
Temperature optimum: 25 °C (assay at)
Cloning: genotyping of FN3K SNP rs1056534 and the ferroportin SNP rs1156350. FN3K activity depends on the ferroportin Q248H genotypes, with the highest value for the wild-type genotype

Skrha, J.; Muravska, A.; Flekac, M.; Horova, E.; Novak, J.; Novotny, A.; Prazny, M.; Skrha, J.; Kvasnicka, J.; Landova, L.; Jachymova, M.; Zima, T.; Kalousova, M. Fructosamine 3-kinase and glyoxalase I polymorphisms and their association with soluble RAGE and adhesion molecules in diabetes (2014), Physiol. Res., 63 Suppl 2, S283-S291.
Organisms: Homo sapiens
Function: malfunction (significant relationship of FN3K (rs1056534) and (rs3848403) polymorphisms with with endothelial dysfunction and concentration of soluble receptor for advanced glycation end-products (sRAGE) in patients with diabetes, clinical parameters, overview); physiological function (advanced glycation end-products are key players in pathogenesis of long-term vascular diabetes complications, several enzymes such as fructosamine 3-kinase (FN3K) and glyoxalase I (GLO I) are crucial in preventing glycation processes)
Variants: while GG and CG genotypes of rs1056534 with mutated G allele are associated with significant decrease of sRAGE, in rs3848403 polymorphism TT genotype with mutated T allele is related with significant sRAGE increase
Cloning: gene FN3K, located on chromosome 17q25, genotyping

Sartore, G.; Ragazzi, E.; Burlina, S.; Paleari, R.; Chilelli, N.C.; Mosca, A.; Avemaria, F.; Lapolla, A. Role of fructosamine-3-kinase in protecting against the onset of microvascular and macrovascular complications in patients with T2DM (2020), BMJ Open Diabetes Res. Care, 8, e001256 .
Organisms: Homo sapiens
Natural substrates and products: ATP + [protein]-N6-D-fructosyl-L-lysine -> ADP + [protein]-N6-(3-O-phospho-D-fructosyl)-L-lysine
Cofactors: ATP
Metals and ions: Mg2+ (required)
Function: malfunction (polymorphisms of the FN3K gene are associated with variations in HbA1c levels and with the onset of type 2 diabetes mellitus (T2DM) and pathogenic mechanisms related to its complications, role of FN3K polymorphisms in the development of microvascular and macrovascular complications of diabetes, overview. The FN3K genotype presenting GG at position -385, TT at position -232, and CC at c.900 A, is associated with less severe microangiopathic and macroangiopathic complications as a whole, compared to all other genotypes); physiological function (fructosamine-3-kinase (FN3K) is involved in deglycation, active in removing ketoamines, and preventing advanced glycation end product production. Enzyme FN3K is capable of counteracting the effect of hyperglycemia by intervening in protein glycation. The FN3K genetic variability is linked to the enzyme's enzymatic activity and glycated hemoglobin (HbA1c) levels)
Localisation: intracellular
Variants: allelic variants of FN3K polymorphisms revealed 13 distinct genotypic variants in a cohort of patients with type 2 diabetes mellitus (T2DM), detection of three polymorphisms associated with the enzymatic activity (rs3859206 and rs2256339 in the promoter region and rs1056534 in exon 6). The FN3K genotype presenting GG at position -385, TT at position -232, and CC at c.900 A, is associated with less severe microangiopathic and macroangiopathic complications as a whole, compared to all other genotypes
Cloning: gene FN3K, DNA and amino acid sequence analysis, genotyping

Sanghvi, V.R.; Leibold, J.; Mina, M.; Mohan, P.; Berishaj, M.; Li, Z.; Miele, M.M.; Lailler, N.; Zhao, C.; de Stanchina, E.; Viale, A.; Akkari, L.; Lowe, S.W.; Ciriello, G.; Hendrickson, R.C.; Wendel, H.G. The oncogenic action of NRF2 depends on de-glycation by fructosamine-3-kinase (2019), Cell, 178, 807-819.e21 .
Organisms: Homo sapiens
Natural substrates and products: ATP + [protein]-N6-D-fructosyl-L-lysine -> ADP + [protein]-N6-(3-O-phospho-D-fructosyl)-L-lysine
Cofactors: ATP
Metals and ions: Mg2+ (required)
Function: malfunction (N-acetyl cysteine treatment partially rescues the effects of FN3K loss on NRF2 driven tumor phenotypes. FN3K deficiency increases NRF2 glycation and impairs its ability to counter ROS stress in liver and lung cancer cells. Pre-treatment with the ROS scavenger and GSH precursor N-acetyl cysteine (NAC) reverses H2O2 and DLS toxicity and restores glutathione balance in FN3K-deficient HepG2 and H3255 cells, respectively. FN3K deficiency leads to increased proteasomal and MG132-sensitive degradation of the glycated NRF2 protein. Glycation also affects NRF2 function in KEAP1 mutant cells, for example gene and protein expression analyses of FN3K deficient and control Huh-1 liver cancer cells (KEAP1N414Y) show loss of NRF2 targets and resultant redox imbalance as indicated by increased glutathione oxidation); physiological function (fructosamine-3-kinase (FN3K) is a kinase that triggers protein deglycation. Transcription factor NRF2 activity depends on FN3K activity, NRF2 transcription factor controls a cell stress program that is implicated in cancer. Role for the glycation of cellular proteins and implicates FN3K as targetable modulator of NRF2 activity in cancer. The development of hepatocellular carcinoma triggered by MYC and Keap1 inactivation depends on FN3K in vivo, role of FN3K-sensitive NRF2 glycation in liver cancer in vivo, overview)
Source tissue: HEK-293T cell; Hep-G2 cell; hepatoma cell; HuH-1 cell; lung cancer cell; NCI-H3255 cell; NCI-H460 cell; non-small cell lung cancer cell; PC-9 cell
Variants: knockdown of FN3K with two different shRNAs in HepG2 cells and in H3255 cells. The mutant cells have higher levels of NRF2, and both FACS assay and immunoblot show reduction of NRF2 protein upon knockdown of either FN3K or NRF2. FN3K deficiency leads to increased proteasomal and MG132-sensitive degradation of the glycated NRF2 protein

Dunmore, S.J.; Al-Derawi, A.S.; Nayak, A.U.; Narshi, A.; Nevill, A.M.; Hellwig, A.; Majebi, A.; Kirkham, P.; Brown, J.E.; Singh, B.M. Evidence that differences in fructosamine-3-kinase activity may be associated with the glycation gap in human diabetes (2018), Diabetes, 67, 131-136 .
Organisms: Homo sapiens
Natural substrates and products: ATP + [protein]-N6-D-fructosyl-L-lysine -> ADP + [protein]-N6-(3-O-phospho-D-fructosyl)-L-lysine
Cofactors: ATP
Metals and ions: Mg2+ (required)
Function: physiological function (variations in the level of the deglycating enzyme fructosamine-3-kinase (FN3K) might be associated with the glycation gap (GGap), a phenomenon of a discrepancy between glycated hemoglobin levels and other indicators of average glycemia may be due to many factors. GGap is associated with differences in complications in patients with diabetes and may possibly be explained by dissimilarities in deglycation in turn leading to altered production of advanced glycation end products (AGEs). Increased erythrocyte FN3K concentrations and enzyme activity (323%) are determined in a population dichotomized for a large positive or negative GGap. This is associated with lower AGE levels in the negative-GGap group (79%), lower proinflammatory adipokines (leptin-to-adiponectin ratio) (73%), and much lower prothrombotic PAI-1 levels (19%). FN3K may play a key role in the GGap and thus diabetes complications)
Source tissue: erythrocyte
Application: medicine (FN3K may be a potential predictor of the risk of diabetes complications. Pharmacological modifications of its activity may provide an approach to their prevention)

De Bruyne, S.; Van Dorpe, J.; Himpe, J.; Van Biesen, W.; Delanghe, S.; Speeckaert, M.M.; Delanghe, J.R. Detection and characterization of a biochemical signature associated with diabetic nephropathy using near-infrared spectroscopy on tissue sections (2019), J. Clin. Med., 8, 2869 .
Organisms: Homo sapiens
Natural substrates and products: ATP + [protein]-N6-D-fructosyl-L-lysine -> ADP + [protein]-N6-(3-O-phospho-D-fructosyl)-L-lysine
Cofactors: ATP
Metals and ions: Mg2+ (required)
Function: physiological function (fructosamine-3-kinase (FN3K) is involved in natural cellular repair mechanisms to control non-enzymatic glycation of proteins. It also has potential in the disruption of retinal advanced glycation end products (AGEs), which are important risk factor in pathogenesis in complement, lipid, angiogenic, inflammatory and extracellular matrix pathways in the eye. Increased levels of AGEs have been found in the Bruch's membrane, retinal pigment epithelium (RPE) and drusen of patients with age-related macular degeneration (AMD), a degenerative disorder of the macular region of the retina. Analysis of FN3K treatment of AGE-modified neural porcine, murine, and human retinas. The treatment reduces AGE-related autofluorescence. Murine and human eyes treated intravitreally with FN3K show less drusenoid material and lesions on stained tissue sections. Biochemical changes after FN3K treatment, overview. Near-infrared (NIR) microspectroscopy of the Bruch's membrane and drusen on hematoxylin and eosin stained slides originating from two patients with stage 3 age-related macular degeneration (AMD). Vivo intravitreal FN3K treatment on human eyes strongly reduces size of subretinal drusenoid deposits on optical coherence tomography)
Expression: the expression of the genes for FN3K appears to be constitutive and unaffected by environmental signals
Source tissue: brain; erythrocyte; eye; kidney; lens; the enzyme is more active in tissues with a long half-life (e.g. brain, erythrocytes and lens), but the expression of the genes for FN3K appears to be constitutive and unaffected by environmental signals
pH optimum: 8 (assay at)
Temperature optimum: 37 °C (assay at)
Cloning: gene FN3K, constitutive expression, recombinant expression of N-terminally His6-tagged enzyme from the codon-optimized gene in Pichia pastoris under control of the methanol inducible aldehyde oxidase 1 (AOX1) promoter
Purification: recombinant N-terminally His6-tagged enzyme from Pichia pastoris by nickel affinity chromatography and gel filtration

Shrestha, S.; Katiyar, S.; Sanz-Rodriguez, C.E.; Kemppinen, N.R.; Kim, H.W.; Kadirvelraj, R.; Panagos, C.; Keyhaninejad, N.; Colonna, M.; Chopra, P.; Byrne, D.P.; Boons, G.J.; van der Knaap, E.; Eyers, P.A.; Edison, A.S.; Wood, Z.A.; Kannan, N. A redox-active switch in fructosamine-3-kinases expands the regulatory repertoire of the protein kinase superfamily (2020), Sci. Signal., 13, eaax6313 .
Organisms: Arabidopsis thaliana, Homo sapiens
Natural substrates and products: ATP + [protein]-N6-D-fructosyl-L-lysine -> ADP + [protein]-N6-(3-O-phospho-D-fructosyl)-L-lysine [Arabidopsis thaliana, Homo sapiens]
Cofactors: ATP [Arabidopsis thaliana, Homo sapiens]
Metals and ions: Mg2+ (required) [Arabidopsis thaliana, Homo sapiens]
Activators (+): DTT (the activity of the dimer species increases nearly 40fold in the presence of 2 mM the reductant, while the monomer species is active but insensitive to DTT) [Arabidopsis thaliana]; GSH (reduced glutathione, activity of the dimer species increases with increasing concentration of the physiological reductant) [Arabidopsis thaliana]; the AtFN3K wild-type dimer is activated by redox agents [Arabidopsis thaliana]
Function: evolution (fructosamine-3-kinases belong to the large superfamily of protein kinase-like (PKL) enzymes. The strained disulfides in the dimeric Arabidosis thalina enzyme function as redox switches to reversibly regulate the activity and dimerization of FN3K. Human FN3K, which contains an equivalent P-loop Cys, is also redox sensitive, whereas ancestral bacterial FN3K homologues, which lack a P-loop Cys, are not. Redox control mediated by the P-loop Cys is an ancient mechanism of FN3K regulation that emerged progressively during FN3K evolution from bacteria to humans. Redox regulation seem to have evolved in FN3K homologues in response to changing cellular redox conditions) [Arabidopsis thaliana]; evolution (fructosamine-3-kinases belong to the large superfamily of protein kinase-like (PKL) enzymes. The strained disulfides in the dimeric Arabidosis thalina enzyme function as redox switches to reversibly regulate the activity and dimerization of FN3K. Human FN3K, which contains an equivalent P-loop Cys, is also redox sensitive, whereas ancestral bacterial FN3K homologues, which lack a P-loop Cys, are not. Redox control mediated by the P-loop Cys is an ancient mechanism of FN3K regulation that emerged progressively during FN3K evolution from bacteria to humans. Redox regulation seems to have evolved in FN3K homologues in response to changing cellular redox conditions) [Homo sapiens]; malfunction (FN3K CRISPR knockout alters redox-sensitive cellular metabolites) [Homo sapiens]; malfunction (removal of the chloroplast signal peptide results in the localization of AtFN3K in different cellular compartments, including nucleus and mitochondria. FN3K CRISPR knockout alters redox-sensitive cellular metabolites) [Arabidopsis thaliana]; the strained disulfides in the dimeric Arabidosis thalina enzyme function as redox switches to reversibly regulate the activity and dimerization of FN3K. Critical role for the ATP-binding P-loop in the redox regulation of FN3Ks. HsFN3K, in which the P-loop Cys is conserved, is redox-regulated and displayed altered oligomerization when proliferating cells are exposed to acute oxidative stress. Structure-function analysis, overview [Homo sapiens]; the strained disulfides in the dimeric Arabidosis thalina enzyme function as redox switches to reversibly regulate the activity and dimerization of FN3K. Critical role for the ATP-binding P-loop in the redox regulation of FN3Ks. The P-loop is stabilized in an extended conformation by a Cys-mediated disulfide bond connecting two chains to form a covalently linked dimer in which the reduction of disulfides results in AtFN3K activation. Structure-function analysis, overview [Arabidopsis thaliana]
Localisation: chloroplast (AtFN3K contains a chloroplast signal peptide N terminus of the kinase domain) [Arabidopsis thaliana]
Source tissue: eye cancer cell (overexpression) [Homo sapiens]; Hep-G2 cell [Homo sapiens]; hepatoma cell (overexpression) [Homo sapiens]
Variants: C236A (site-directed mutagenesis, similar to the wild-type enzyme, both dimeric and monomeric forms are detected) [Arabidopsis thaliana]; C236S (site-directed mutagenesis, similar to the wild-type enzyme, both dimeric and monomeric forms are detected) [Arabidopsis thaliana]; C32A (site-directed mutagenesis, similar to the wild-type enzyme, both dimeric and monomeric forms are detected) [Arabidopsis thaliana]; C32A/C236A/C196A (site-directed mutagenesis, similar to the wild-type enzyme, both dimeric and monomeric forms are detected) [Arabidopsis thaliana]; C32S (site-directed mutagenesis, similar to the wild-type enzyme, both dimeric and monomeric forms are detected) [Arabidopsis thaliana]
Subunits: dimer [Homo sapiens]; dimer (the crystal structure of the FN3K homologue from Arabidopsis thaliana reveals that it forms an unexpected strand-exchange dimer in which the ATP-binding P-loop and adjoining beta-strands are swapped between two chains in the dimer. This dimeric configuration is characterized by strained interchain disulfide bonds that stabilize the P-loop in an extended conformation. In the AtFN3K dimer, the substrate-binding lobes are covalently tethered to create a unique interface, presumably for phosphorylating ketosamine and related substrates. AtFN3K can dimerize without the cysteines) [Arabidopsis thaliana]; monomer [Arabidopsis thaliana, Homo sapiens]; FN3K adopts a protein kinase fold. Structure-function analysis and comparisons, overview [Homo sapiens]; FN3K adopts a protein kinase fold. The wild-type and mutant enzymes show both dimeric and monomeric forms, structure-function analysis and comparisons, overview [Arabidopsis thaliana]

Inaba, S.I.; Yamaguchi-Goto, M.; Tanaka-Takanaka, K.; Yonesu, K.; Sakurai, H.; Kubota, K.; Izumi, T. Enzymatic kinetics regarding reversible metabolism of CS-0777, a sphingosine 1-phosphate receptor modulator, via phosphorylation and dephosphorylation in humans (2018), Xenobiotica, 48, 258-268 .
Organisms: Homo sapiens
Natural substrates and products: ATP + (R)-1-(5-(3-amino-4-hydroxy-3-methylbutyl)-1-methyl-1H-pyrrol-2-yl)-4-(p-tolyl)butan-1-one => ADP + (2R)-2-amino-2-methyl-4-(1-methyl)-5-[4-(4-methylphenyl)butanoyl]-1H-pyrrol-2-yl)butyl dihydrogen phosphate (CS-0777); ATP + [protein]-N6-D-fructosyl-L-lysine -> ADP + [protein]-N6-(3-O-phospho-D-fructosyl)-L-lysine
Cofactors: ATP
Metals and ions: Mg2+ (required)
Inhibitors (-): 1-deoxy-1-morpholinofructose (DMF, a selective FN3K inhibitor, inhibits CS-0777 phosphorylation in erythrocytes by about 20%)
KM: Michaelis-Menten kinetics; 0.922 mM for (R)-1-(5-(3-amino-4-hydroxy-3-methylbutyl)-1-methyl-1H-pyrrol-2-yl)-4-(p-tolyl)butan-1-one (pH 7.4, 37°C, recombinant enzyme FN3K)
Function: physiological function (CS-0777, a candidate compound for autoimmune diseases, becomes phosphorylated to an active metabolite, M1, by fructosamine 3-kinase (FN3K) and FN3K-related protein (FN3K-RP, EC 2.7.1.172), and (2R)-2-amino-2-methyl-4-(1-methyl)-5-[4-(4-methylphenyl)butanoyl]-1H-pyrrol-2-yl)butyl dihydrogen phosphate is reverted back to CS-0777 by alkaline phosphatase (ALP) in the body)
Localisation: microsome
Source tissue: blood platelet; erythrocyte; kidney; liver; lung; small intestine
pH optimum: 7.4 (assay at)
Temperature optimum: 37 °C (assay at)

Enzyme: EC 2.7.1.171: protein-fructosamine 3-kinase.
Cikomola 2017, Protein: FN3K (Q9H479)
Cikomola 2017, Names used: FN3K; fructosamine 3 kinase
Skrha 2014, Protein: FN3K (Q9H479) (gene FN3K)
Skrha 2014, Names used: FN3K; fructosamine 3-kinase
Sartore 2020, Protein: FN3K (Q9H479)
Sartore 2020, Names used: FN3K; fructosamine-3-kinase
Sanghvi 2019, Protein: FN3K (Q9H479)
Sanghvi 2019, Names used: FN3K; fructosamine-3-kinase
Dunmore 2018, Protein: FN3K (Q9H479)
Dunmore 2018, Names used: FN3K; fructosamine-3-kinase
De Bruyne 2019, Protein: FN3K (Q9H479)
De Bruyne 2019, Names used: FN3K; fructosamine-3-kinase
Shrestha 2020, Protein: FN3K (Q9H479) [Homo sapiens]
Shrestha 2020, Names used: AtFN3K [Arabidopsis thaliana]; FN3K [Arabidopsis thaliana, Homo sapiens]; fructosamine-3-kinase [Arabidopsis thaliana, Homo sapiens]; HsFN3K [Homo sapiens]
Inaba 2018, Protein: FN3K (Q9H479)
Inaba 2018, Names used: FN3K; fructosamine 3-kinase